EC 2.7.1.90: diphosphate--fructose-6-phosphate 1-phosphotransferase

Other names: 6-phosphofructokinase (diphosphate); 6-phosphofructokinase (pyrophosphate); diphosphate-dependent 6-phosphofructose-1-kinase; pyrophosphate-dependent 6-phosphofructose-1-kinase; pyrophosphate--fructose 6-phosphate 1-phosphotransferase
Class: Transferases (EC 2.-.-.-) > Transferring phosphorus-containing groups (EC 2.7.-.-) > Phosphotransferases with an alcohol group as acceptor (EC 2.7.1.-)
Reaction catalysed:
- beta-D-fructose 6-phosphate + diphosphate = beta-D-fructose 1,6-bisphosphate + phosphate + H(+)
Rhea reactions: beta-D-fructose 6-phosphate + diphosphate = beta-D-fructose 1,6-bisphosphate + phosphate + H(+) (RHEA:13613)
Cofactors recorded on its proteins: Mg(2+) (28), Mn(2+) (4), Co(2+) (2), Ni(2+) (1)
Pathways recorded on its proteins:
- Carbohydrate degradation; glycolysis; D-glyceraldehyde 3-phosphate and glycerone phosphate from D-glucose (28)

Swiss-Prot proteins (28 in 25 organisms):
- Amycolatopsis mediterranei (strain S699) (Nocardia mediterranei): pfp (Q9AGC0)
- Amycolatopsis methanolica: pfp (Q59126)
- Arabidopsis thaliana (Mouse-ear cress): PFP-BETA1 (Q8W4M5), PFP-BETA2 (F4JGR5)
- Borreliella burgdorferi (strain ATCC 35210 / DSM 4680 / CIP 102532 / B31) (Borrelia burgdorferi): pfp (P70826)
- Dictyoglomus thermophilum: pfp (Q9KH71)
- Entamoeba histolytica (strain ATCC 30459 / HM-1:IMSS / ABRM): EHI_000730 (C4LZC2)
- Giardia intestinalis (strain ATCC 50803 / WB clone C6) (Giardia lamblia): GL50803_14993 (E2RU81)
- Halomonas elongata (strain ATCC 33173 / DSM 2581 / NBRC 15536 / NCIMB 2198 / 1H9): pfp (E1VB09)
- Mastigamoeba balamuthi (Phreatamoeba balamuthi): Q9NGP6
- Methylococcus capsulatus (strain ATCC 33009 / NCIMB 11132 / Bath): pfp (Q609I3)
- Methylomonas methanica: pfp (Q3KSV5)
- Methylotuvimicrobium alcaliphilum (strain DSM 19304 / NCIMB 14124 / VKM B-2133 / 20Z) (Methylomicrobium alcaliphilum): pfp (G4STG9)
- Naegleria fowleri (Brain eating amoeba): Q27705
- Porphyromonas gingivalis (Bacteroides gingivalis): pfp (Q9FAF8)
- Propionibacterium freudenreichii subsp. shermanii (strain ATCC 9614 / DSM 4902 / CIP 103027 / NCIMB 8099 / CIRM-BIA1): pfp (P29495)
- Rhodospirillum rubrum (strain ATCC 11170 / ATH 1.1.1 / DSM 467 / LMG 4362 / NCIMB 8255 / S1): pfp (Q2RNU4)
- Ricinus communis (Castor bean): PFP-BETA (Q41141)
- Solanum tuberosum (Potato): PFP-BETA (P21343)
- Streptomyces coelicolor (strain ATCC BAA-471 / A3(2) / M145): pfkA1 (O08333)
- Thermoproteus tenax (strain ATCC 35583 / DSM 2078 / JCM 9277 / NBRC 100435 / Kra 1): pfp (G4RK16)
- Thermotoga maritima (strain ATCC 43589 / DSM 3109 / JCM 10099 / NBRC 100826 / MSB8): pfp (Q9WYC5)
- Treponema pallidum (strain DSM 117211 / Nichols): pfp (O83553)
- Trichomonas vaginalis (strain ATCC PRA-98 / G3): Pfk1 (O61068), pfk2 (A2E9H3), pfk3 (A2EF58)
- Winmispira thermophila (strain ATCC 49972 / DSM 6192 / RI 19.B1) (Spirochaeta thermophila): pfp (Q9EZ02)
- Xanthomonas campestris pv. campestris (strain B100): pfp (B0RP51)
